MNXR132794: nitrite reductase (NO-forming)

Reaction: nitrite (MNXM107) + a reduced pseudoazurin (MNXM21530) = an oxidized pseudoazurin (MNXM20150) + nitric oxide + H2O (WATER)
Not balanced or not checked.
Compounds:
- nitrite (MNXM107; chebi:16301), NO2, charge -1, SMILES O=N[O-]
- a reduced pseudoazurin (MNXM21530; metacycM:Reduced-Pseudoazurins)
- an oxidized pseudoazurin (MNXM20150; metacycM:Oxidized-Pseudoazurins)
- nitric oxide (named as in the source reaction)
- H2O (WATER; mnx:WATER), H2O, charge 0, SMILES [H]O[H]
EC numbers: 1.7.2.1 (nitrite reductase (NO-forming))

The same reaction in each source database:
- SABIO-RK 6562: 2 H+ + Nitrite + Reduced pseudoazurin = H2O + Nitric oxide + Oxidized pseudoazurin
